Apoptotic cleavage of cellular proteins
Signed pathway graph from Reactome. Organism: Homo sapiens.

- active caspase-3 activates or gives rise to (+) ACIN1; MST4; PRKCQ; BIRC2; BMX; UniProt:Q05655 PRKCD subunit 1 329 1-329; APC fragment (778-2843); FNTA; ROCK1
- ROCK1 activates or gives rise to (+) ROCK1
- FNTA activates or gives rise to (+) FNTA
- BMX activates or gives rise to (+) BMX
- BIRC2 activates or gives rise to (+) BIRC2
- PRKCQ activates or gives rise to (+) PRKCQ
- MST4 activates or gives rise to (+) MST4
- ACIN1 activates or gives rise to (+) ACIN1
- APC activates or gives rise to (+) APC fragment (1-777); APC fragment (778-2843)
- UniProt:Q05655 PRKCD subunit 1 676 1-676 activates or gives rise to (+) UniProt:Q05655 PRKCD subunit 330 676 330-676; UniProt:Q05655 PRKCD subunit 1 329 1-329
- UniProt:Q9HAW4 CLSPN activates or gives rise to (+) UniProt:Q9HAW4 CLSPN subunit 1073 1332 1073-1332; UniProt:Q9HAW4 CLSPN subunit 1 1072 1-1072
- active caspase-7 activates or gives rise to (+) UniProt:Q9HAW4 CLSPN subunit 1 1072 1-1072; PTK2
- PTK2 activates or gives rise to (+) PTK2
- Caspase-8 dimer activates or gives rise to (+) BCAP31
- BCAP31 activates or gives rise to (+) BCAP31
- STK24 activates or gives rise to (+) STK24

Genes (13): ACIN1, APC, BCAP31, BIRC2, BMX, CLSPN, FNTA, PRKCD, PRKCQ, PTK2, ROCK1, STK24, STK26